DNA polymerase, archaea type
KEGG ortholog K02319
Symbol: pol
EC: 2.7.7.7

Pathways:
* DNA replication (map03030)

Functional classification:
* KEGG Orthology (KO) > Brite Hierarchies > Protein families: genetic information processing > DNA replication proteins
* Enzymes > 2. Transferases > 2.7  Transferring phosphorus-containing groups > 2.7.7  Nucleotidyltransferases > 2.7.7.7  DNA-directed DNA polymerase
* DNA replication proteins > Prokaryotic type > DNA Replication Elongation Factors > Elongation factors (archaeal) > B-family DNA polymerases
* DNA polymerases [br01612.html] > DNA polymerases in prokaryotes, eukaryotes and viruses

Cross-references:
* COG: COG0417
* GO: 0003887

References:
* Kelman Z et al. Isolation and characterization of a split B-type DNA polymerase from the archaeon Methanobacterium thermoautotrophicum deltaH. J Biol Chem 274:28751-61 (1999) doi:10.1074/jbc.274.40.28751
